ZCCHC7
Organism: Homo sapiens
Identifier: Q8N3Z6
Protein name: Zinc finger CCHC domain-containing protein 7

Regulation collected from pathway and interaction resources:
MYC (Myc proto-oncogene protein) inhibits ZCCHC7 [SPIKE; PMID 17093053]
AR (Androgen receptor) regulates transcription of ZCCHC7 [HTRIdb; PMID 20610535]
FOXP3 (Forkhead box protein P3) regulates transcription of ZCCHC7 [HTRIdb; PMID 20554955]
Binding partners, no direction known: SNIP1 [HPRD, SPIKE; PMID 15231748]; SUMO1 [HINT, HuRI, LMPID; PMID 16524884]

Intercellular roles and location: intracellular